Putative biosynthetic pathways of / derivatives based on the chemical complementation of the cyp79B2 cyp79B3 mutant and phenotypic analysis of the aao1 and cyp71B6 knockout lines
The Biosynthetic Pathway of Indole-3-Carbaldehyde and Indole-3-Carboxylic Acid Derivatives in Arabidopsis. Christoph Böttcher, et al. Plant Physiol. 2014 Jun;165(2):841-853. PMC4044862, F1

Putative biosynthetic pathways of / derivatives based on the chemical complementation of the cyp79B2 cyp79B3 mutant and phenotypic analysis of the aao1 and cyp71B6 knockout lines. The enzymatic functions of CYP71B6 and AAO1 are indicated.
